Nrp2 (MGI:MGI:1100492)
Organism: Mus musculus
Type: Gene Ontology causal activity model

Annotated activities:
- Nrp2 acts causally upstream of or within negative chemotaxis (occurs in trunk mesenchyme derived from neural crest) [PMID 16319111]
- Nrp2 acts causally upstream of or within neural crest cell migration (occurs in trunk mesenchyme derived from neural crest; results in movement of migratory trunk neural crest cell) [PMID 16319111]
- Nrp2 acts causally upstream of or within heart development (results in development of outflow tract) [PMID 12852851]
- Nrp2 acts causally upstream of or within axon guidance (occurs in sympathetic ganglion) [PMID 15814794]
- Nrp2 acts causally upstream of or within cellular response to leukemia inhibitory factor [PMID 20439489]
- Nrp2 acts causally upstream of or within negative chemotaxis (occurs in sympathetic ganglion) [PMID 15814794]
- Nrp2 has protein binding; input Sema3c [PMID 15239958]
- Nrp2 has protein binding; input Plxna1 [PMID 10520994]
- Nrp2 has semaphorin receptor activity [PMID 15239958]
Other statements:
- Nrp2 (located in axon) [PMID 15677725]
- Nrp2 (located in plasma membrane) [PMID 15239958]